# 5′-nucleotidase (3-hydroxy-3-methylglutaryl-CoA transporter, ?, UniProt Z0Z000)

Organism: not recorded

## Function
3-hydroxy-3-methylglutaryl-CoA transporter is a predicted transporter localized to the mitochondria inner membrane that is theorized to import 3-hydroxy-3-methylglutaryl-CoA into the mitochondrial matrix from the cytosol.

## Reactions catalysed
Inosinic acid + Water => Inosine + Phosphate